Organism: Pseudomonas aeruginosa PAO1
Location: Cytoplasmic
General function: metabolic process, oxidation-reduction process
Specific function: oxidoreductase activity, acting on the CH-CH group of donors, acyl-CoA dehydrogenase activity

Reactions
a 2,3,4-saturated fatty acyl CoA + an oxidized electron-transfer flavoprotein + H+ => a trans-2-enoyl-CoA + a reduced electron-transfer flavoprotein

Gene Ontology
Function: oxidoreductase activity, acting on the CH-CH group of donors; acyl-CoA dehydrogenase activity
Process: metabolic process; oxidation-reduction process

Protein: probable acyl-CoA dehydrogenase (PA3972); also called aidB